A compound

Properties
- Formula: C16H31FO2
- Exact mass: 274.2308
- Mol weight: 274.4145

Classification
- Lipids > FA  Fatty acyls > FA01 Fatty Acids and Conjugates > FA0109 Halogenated fatty acids

Name of this compound: 16-Fluorohexadecanoic acid
KEGG compound C13948
Also called: 16-Fluoropalmitic acid

Cross-references
- CAS: 3109-58-8
- PubChem: 854191
- ChEBI: 34164
- LIPIDMAPS: LMFA01090034
- NIKKAJI: J1.240.569C
